Characterised fungal biosynthetic genes: ascochin (FunBGCs)

Organism: Paraphaeosphaeria sp. SJC-F9

Genes, in cluster order
- ascB: aldo-keto reductase AscB

References: PMID 38815056